# hsa-miR-6740-3p

Organism: Homo sapiens
Source: miRTarBase
Content: experimentally tested microRNA to target interactions; genes are those of the organism named

Weak evidence from HITS-CLIP, PMID 19536157 (9):
CHMP3, CYB5R4, EDN2, EMCN, ERP44, LRRC2, PGD, PGM2L1, RNF103-CHMP3

Weak evidence from HITS-CLIP, PMID 21572407 (1):
PDCD10

Weak evidence from HITS-CLIP, PMID 23313552 (5):
- ATXN7L3B (ataxin 7 like 3B)
- CD164 (CD164 molecule)
- EFCAB14 (EF-hand calcium binding domain 14)
- ERBIN (erbb2 interacting protein)
- PTPN12 (protein tyrosine phosphatase non-receptor type 12)

Weak evidence from HITS-CLIP, PMID 23824327 (25):
SRPK2, BZW1, FASN, CXCL5, RORA, BDP1, ZNF550, EXOC7, RHCG, ACSBG1, BNC2, SIX1, PRRG4, ODAPH, LTF, FEM1B, SDC1, CACNG8, CA8, FAM89A, PITPNM3, NOX5, CYLD, LINS1, PGBD4

Weak evidence from HITS-CLIP, PMID 27418678 (1):
MON1B

Weak evidence from PAR-CLIP, PMID 20371350 (8):
- BBX (BBX high mobility group box domain containing)
- FOXK1 (forkhead box K1)
- LY6K (lymphocyte antigen 6 family member K)
- PRKD1 (protein kinase D1)
- RPL36A (ribosomal protein L36a)
- RPS26 (ribosomal protein S26)
- SLC30A9 (solute carrier family 30 member 9)
- TRIM10 (tripartite motif containing 10)

Weak evidence from PAR-CLIP, PMID 21572407 (2):
BAMBI, CREBRF

Weak evidence from PAR-CLIP, PMID 22012620 (5):
PAX7 FCGR3B VXN TERT SLC2A9

Weak evidence from PAR-CLIP, PMID 22100165 (1):
- ABI2 (abl interactor 2)

Weak evidence from PAR-CLIP, PMID 22291592 (1):
PRELID2

Weak evidence from PAR-CLIP, PMID 23446348 (3):
- PLEKHG3 (pleckstrin homology and RhoGEF domain containing G3)
- TMBIM6 (transmembrane BAX inhibitor motif containing 6)
- ZNF805 (zinc finger protein 805)

Weak evidence from PAR-CLIP, PMID 23592263 (2):
H2BC12, LARP1

Weak evidence from PAR-CLIP, PMID 26701625 (1):
- ACTN4 (actinin alpha 4)
